Type: synthetic organic, approved drug

Targets:
1. 5-HT2A receptor [HTR2A] (antagonist; pKi 8.2; human; PMID 12629531)
2. 5-HT2C receptor [HTR2C] (antagonist; pKi 6.9; human; PMID 12629531)
3. 5-HT6 receptor [Htr6] (antagonist, inverse agonist; pKi 7.8; rat; PMID 7908055)
4. 5-HT6 receptor [HTR6] (antagonist, inverse agonist; pKi 7.1; human; PMID 15821958)
5. 5-HT7 receptor [Htr7] (antagonist, inverse agonist; pKi 7.6; rat; PMID 7908055)
6. 5-HT7 receptor [HTR7] (antagonist, inverse agonist; pKi 7.2; human; PMID 15821958)
7. D2 receptor [DRD2] (antagonist; pKi 8.9-9.6; human; PMID 12629531)
8. H1 receptor [HRH1] (antagonist; pKi 8.1; human; PMID 12629531)

Ligand: perphenazine